Organism: Escherichia coli K-12 MG1655
Source: EcoCyc 27.1

Reaction steps:
1. H+ [in] + a menaquinone + H2 [out] => H+ [out] + a menaquinol (EC 1.12.5.1; location: inner membrane (sensu Gram-negative Bacteria))
   enzyme: hydrogen:menaquinone oxidoreductase, encoded by hybA (b2996) + hybB (b2995) + hybO (b2997) + hybC (b2994); cofactors: an iron-sulfur cluster, NiFe(CO)(CN)2 cofactor; inhibited by N-bromosuccinimide, Co2+, Cu2+; evidence: experimental, PMID 3516690, 25368299. Note: Represents vectorial proton transfer coupled to the reduction of H(2).
2. a menaquinol + fumarate [in] <=> a menaquinone + succinate [in] (EC 1.3.5.1; location: inner membrane (sensu Gram-negative Bacteria))
   enzyme: fumarate reductase, encoded by frdD (b4151) + frdC (b4152) + frdB (b4153) + frdA (b4154); cofactors: [2Fe-2S] iron-sulfur cluster, [3Fe-4S] iron-sulfur cluster, [4Fe-4S] iron-sulfur cluster, FAD; inhibited by 2-n-heptyl-4-hydroxyquinoline-N-oxide (noncompetitive), a 2-alkyl-dinitrophenol derivative (competitive), a ubiquinol analogue (competitive), oxaloacetate, a 2-alkyl-dinitrophenol derivative (noncompetitive), malonate (competitive), pentachlorophenol (competitive); Km fumarate 5.4 µM, fumarate 20 µM, succinate 1.5 µM, succinate 550 µM; kcat fumarate 177 /s, succinate 14 /s, succinate 30 /s, fumarate 230 /s, succinate 15 /s, fumarate 250 /s; evidence: experimental, PMID 10833406, 3910107, 3285122, 796407, 14109218, 4574693, 3538014, 6754697

Genes (8): hybA, hybB, hybO, hybC, frdD, frdC, frdB, frdA

This is the pathway hydrogen to fumarate electron transfer

Identifier: PWY0-1576
Pathway class: Anaerobic Respiration; Electron Transfer
Evidence: experimental
References: PMID 348144, 363703, 6249272, 36948656, 2204318, 8021226, 11506918, 3905769

Summary:
In the respiratory chain formed by hydrogenase and fumarate reductase, the oxidation of hydrogen in the periplasm of E. coli K-12 is coupled to the reduction of fumarate in the cytoplasm. H2-dependent reduction of fumarate in spheroplasts from the E. coli K-12 strain A1002 is coupled to translocation of protons across the cytoplasmic membrane [PMID 6249272]. 

E. coli K-12 contains two membrane bound, H(2) uptake hydrogenases - hydrogenase 1 (Hyd1) and hydrogenase 2 (Hyd2). Hydrogenase 2 (shown in this pathway) is the major hydrogenase when cells respire with H(2) and fumarate [PMID 3905769, 3894325, 3516690, 8021226]. Fumarate reductase does not contribute to the generation of proton potential [PMID 10373108]. Hyd 2 is presumed to be an energy conserving enzyme (see [PMID 9230919]). H2-dependent reduction of the quinol analogs, menadione, and ubiquinone-1, in E. coli spheroplasts is coupled to a protonophore-sensitive, proton translocation with H+/2e- stoichiometry of approx. 2 [PMID 6249272]. Both menaquinone (shown here) and demethylmenaquinone can operate in hydrogen to fumarate respiration [PMID 2204318, 1444716, 25368299].
